Pathway figure: Main enzymes and G protein-coupled receptors in the cyclooxygenase pathway
Paper: Polyunsaturated fatty acid metabolism in prostate cancer. Isabelle M. Berquin, et al. Cancer Metastasis Rev. ;30(0):10.1007/s10555-011-9299-7. PMC3865857, Fig. 2
Candidate Homo sapiens genes, from OCR of the figure and alias matching: MT-CO1, PTGS2, MT-CO2, PTGDS, HPGDS, PTGIS, TBXAS1, PGD, PGF, PTGDR, PTGER3, PTGER2, PTGER1, PTGER4, PTGFR, PTGIR, TBXA2R

Caption: Main enzymes and G protein-coupled receptors in the cyclooxygenase pathway. Arachidonic acid is converted to PGG2 by cyclooxygenase 1 or 2 and PGG2 then undergoes conversion to PGH2 through the peroxidase activity of COX. Several isomerases convert PGH2 to other 2-series prostaglandins, prostacyclins or thromboxanes, which act in part by binding to specific prostanoid receptors (green). EPA is thought to serve as a substrate for the same set of enzymes to generate three-series eicosanoids (PGH3, PGE3, etc.). Some prostanoids have also been shown to bind to PPARs (not shown). Official protein symbols are shown in red for enzymes and in green for receptors, with common abbreviations in parenthesis. PTGS1–2 prostaglandin-endoperoxide synthase 1–2, PTGDS PGD2 synthase (brain), HPGDS hematopoietic PGD synthase, PTGES1–3 PGE synthase 1–3, PTGIS PGI2 (prostacyclin) synthase, TBXAS1 TXA synthase 1, PTGDR PGD2 receptor, PTGER1–4 PGE receptor 1–4 (subtype EP1–4), PTGFR PG F receptor, PTGIR PGI2 (prostacyclin) receptor, TBXA2R TXA2 receptor
